Fatty acid metabolism in Candida tropicalis (Yeast)

Class: Lipid metabolism

Member: 3-ketoacyl-CoA thiolase A, peroxisomal, UniProt P33290, EC 2.3.1.16
  an acyl-CoA + acetyl-CoA = a 3-oxoacyl-CoA + CoA [RHEA:21564]
  Location: Peroxisome
Member: 3-ketoacyl-CoA thiolase B, peroxisomal, UniProt P33291, EC 2.3.1.16
  an acyl-CoA + acetyl-CoA = a 3-oxoacyl-CoA + CoA [RHEA:21564]
  Location: Peroxisome
Member: Oleate-induced peroxisomal protein POX18, gene POX18, UniProt P22009
  Location: Peroxisome
  Function: Is involved in beta-oxidation of long-chain fatty acids. Its exact function is unknown, but possesses a non-specific lipid-transfer activity, despite the absence of a cysteine residue thought to be essential for the activity of its mammalian counterparts.
